Organism: Dictyoglomus thermophilum (strain ATCC 35947 / DSM 3960 / H-6-12)

Member: Queuine tRNA-ribosyltransferase, gene tgt (DICTH_1496), UniProt B5YFK5, EC 2.4.2.29
  7-aminomethyl-7-carbaguanine + guanosine(34) in tRNA = 7-aminomethyl-7-carbaguanosine(34) in tRNA + guanine [RHEA:24104]
  Cofactors: Zn(2+)
  Evidence for the pathway: by sequence model

Pathway: tRNA-queuosine biosynthesis (trna modification) in Dictyoglomus thermophilum (strain ATCC 35947 / DSM 3960 / H-6-12).
